8-methylbenzo(a)pyrene
Danio rerio, Comparative Toxicogenomics Database, MeSH C039383

Effects on cell and tissue processes:
- 8-methylbenzo(a)pyrene affects body morphogenesis, in Embryo, Nonmammalian (PMID 35033653)
- [8-methylbenzo(a)pyrene affects embryo development] which affects developmental growth, in Embryo, Nonmammalian (PMID 35033653)
- 8-methylbenzo(a)pyrene affects embryo development, in Embryo, Nonmammalian (PMID 35033653)
- 8-methylbenzo(a)pyrene affects embryo development, in Embryo, Nonmammalian, Mouth (PMID 35033653)
- 8-methylbenzo(a)pyrene affects embryo development, in Embryo, Nonmammalian, Yolk Sac (PMID 35033653)
- 8-methylbenzo(a)pyrene affects embryo development, in Embryo, Nonmammalian, Tail (PMID 35033653)
- [8-methylbenzo(a)pyrene affects embryo development] which affects hatching, in Embryo, Nonmammalian (PMID 35033653)
- [8-methylbenzo(a)pyrene affects embryo development] which affects head development, in Embryo, Nonmammalian, Head (PMID 35033653)
- [8-methylbenzo(a)pyrene affects embryo development] which affects locomotion, in Embryo, Nonmammalian (PMID 35033653)
- [8-methylbenzo(a)pyrene affects embryo development] which affects pectoral fin development, in Embryo, Nonmammalian, Animal Fins (PMID 35033653)
- [8-methylbenzo(a)pyrene affects embryo development] which affects pericardium development, in Embryo, Nonmammalian, Pericardium (PMID 35033653)
- 8-methylbenzo(a)pyrene results in decreased embryo development, in Embryo, Nonmammalian (PMID 36585251)
